BeelerReuter77_0 (Physiome JSim model)

..............................................................//end of BR77 code DETAILED DESCRIPTION: Beeler-Reuter 1977, the first action potential model accounting for calcium currents. The Na current, iNa, is a variant of the Hodgkin Huxley Na current, modified by having a second inactivation variable j, The potassium current iK1 is inward rectifier. The ix1 current represents a summation of other K currents in the dog heart, and is somewhat empirical. The code is overly compact, to keep it on one page. Notation is provided after the program code. The Na and K concentrations are fixed, but Cai is variable: Ca influx with each excitation is counterbalanced by a slow "efflux" represented by an exponential return (time constant tauCa) toward the initial Cai.
TERMS USED: > > Caconst: Conversion factor from Ca current, iCa, to change in concentration, Cai > > Cai: Intracellular cytosolic average (mixed) concentration of free calcium ion, mM > > Cai0: Value of Cai at t = ) sec; used as initial conditions for the calculations, mM > > Cao: Extracellular average (mixed) free calcium ion concentration, mM > > Cm: Plasmalemmal membrane capacitance of cardiomyocyte, uF/cm^2 > > Iext: Externally driven transmembrane current, mA/cm^2 > > Iion: Transmembrane current, the sum of the individual ionic channel and pump currents, mA/cm^2 > > Ki: Intracellular cytosolic average (mixed) concentration of free potassium ion, mM > > Ko: Extracellular average (mixed) free potassium ion concentration, mM > > Nai: Intracellular cytosolic average (mixed) concentration of free sodium ion, mM > > Nao: Extracellular average (mixed) free sodium ion concentration, mM > > VCa: Transmembrane Nernst potential for calcium, mV > > VK: Transmembrane Nernst potential for potassium, mV > > VNa: Transmembrane Nernst potential for sodium, mV > > V: Transmembrane voltage for cardiomyocyte, mV > > VV: Internal representation of V, for choosing Vlamp versus Iext > > Vclamp: Voltage to which transmembrane voltage is driven using a current driver > > Vrest: Resting transmembrane potential > > Vu: Reference voltage, 1 mV, used to cancel units for dimensionless calculations, e.g. exp > > clamp_fla: Flag to choose using voltage clamp versus current stimulus > > d: Activation variable for the slow inward Ca current, iCa; dimensionless, 0 < d < 1 > > dinf: Value for d at infinite time > > f: Inactivation variable for the slow inward Ca current, iCa; dimensionless, 0 < f < 1 > > finf: Value for f at infinite time > > gNaC: Passive constant leak conductance for Na, mS/cm^2 > > gbCa: Maximum channel conductance for Ca, when d = f = 1, mS/cm^2 > > gbNa: Maximum channel conductance for Na, when m = h = j = 1, mS/cm^2 > > h: Inactivation variable for the Na current, iNa; dimensionless, 0 < h < 1 > > hinf: Value for h at infinite time > > iCa: Current through Ca channel, mA/cm^2, Calcium > > iK1: Current through K1 channel, mA/cm^2, Potassium > > iNa: Current through Na channel, mA/cm^2, Sodium > > ix1: Current through x1 channel, mA/cm^2. mainly potassium > > ibx1: Current through x1 channel, mA/cm^2, mainly potassium, if x1 = 1. > > ixscale Scalar for ix1 current, mA/cm^2, to adjust for sensitivity assessment > > j: Second inactivation variable for the Na current, iNa; dimensionless, 0 < j < 1 > > jinf: Value for j at infinite time > > m: Activation variable for the Na current, iNa; dimensionless, 0 < m < 1 > > minf: Value for m at infinite time > > msm1: Constant, ms^(-1), used to make dimensionless time in exponentiation > > pulsamp: Amplitude of current pulse, mA/cm^2 > > tauCa: Time constant for intracelleluar Ca to return to normal initial level, ms > > taud: Time constant for conductance variable d, ms > > tauf: Time constant for conductance variable f, ms > > tauh: Time constant for conductance variable h, ms > > tauj: Time constant for conductance variable j, ms > > taum: Time constant for conductance variable m, ms > > taux1: Time constant for conductance variable ibx1, ms > > x1: Voltage- and time-dependent conductance variable, dimensionless. 0 < x1 < 1 > > x1inf: Value for ibx1 at infinite time, dimensionless
SHORTCOMINGS/GENERAL COMMENTS: - Specific inadequacies or next level steps
KEY WORDS: Cardiac electrophysiology, ionic currents, voltage clamp, dog canine heart, ventricular fibre, fiber action potential, cardiomyocyte, Nernst potential, time and voltage-dependent time constants, cell physiology,
REFERENCES:
Beeler GW Jr and Reuter H. Reconstruction of the action potential of ventricular myocardial fibres. J Physiol (Lond) 268: 177-210, 1977.
Others related: Bassingthwaighte JB and Reuter H. Calcium movements and excitation-contraction coupling in cardiac cells. In: Electrical Phenomena in the Heart, edited by DeMello WC. New York: Academic Press, Inc., 1972, pp 353-395.[Defines variables d and f kinetics]
Bassingthwaighte JB, Beeler GW, Sidell PM, Reuter H, and Safford RE. A model for calcium movements and excitation-contraction coupling in cardiac cells. In: Regulation and Control in Physiological Systems, edited by Iberall AS and Guyton AC. Rochester, New York: Internat. Proc. Conf.Amer.Physiol.Soc,1973, pp 36-38. [Implements model of 1972 paper]
Beeler GW Jr and Reuter H. Voltage clamp experiments on ventricular myocardial fibres. J Physiol 207: 165-190, 1970.
Beeler GW Jr and Reuter H. Membrane calcium current in ventricular myocardial fibres. J Physiol 207: 191-209, 1970.
Beeler GW Jr and Reuter H. The relation between membrane potential, membrane currents, and activation of contraction in ventricular myocardial fibres. J Physiol 207: 211-229, 1970.
REVISION HISTORY: Original Author : JBB Date: 08/12/10 Revised by : BEJ Date: 08/18/10 Revision: 1) Update format of comments. 2) description of revision


Rules and equations
- iNa = (gbNa * m^3 * h * j + gNaC) * (V - VNa) * 0.001
- d(m)/dt = (minf - m) / taum
- VCa = 30 * log10(Cai / Cao) * (-1)
- iCa = gbCa * d * f * (V - VCa) * 0.001
- d(h)/dt = (hinf - h) / tauh
- d(j)/dt = (jinf - j) / tauj
- taum = 1 / (msm1 * ((V / Vu + 47) / (exp((V / Vu + 47) * (-0.1)) - 1) * (-1) + exp((V / Vu + 72) * (-0.056)) * 40))
- d(Cai)/dt = iCa * Caconst * (-1) - (Cai - Cai0) / tauCa
- minf = taum * msm1 * (V / Vu + 47) / (exp((V / Vu + 47) * (-0.1)) - 1) * (-1)
- tauh = 1 / (msm1 * (exp((V / Vu + 77) * (-0.25)) * 0.126 + 1.7 / (1 + exp((V / Vu + 22.5) * (-0.082)))))
- d(d)/dt = (dinf - d) / taud
- hinf = tauh * msm1 * exp((V / Vu + 77) * (-0.25)) * 0.126
- tauj = 1 / (msm1 * (exp((V / Vu + 78) * (-0.25)) / (1 + exp((V / Vu + 78) * (-0.2))) * 0.055 + 0.3 / (exp((V / Vu + 32) * (-0.1)) + 1)))
- d(f)/dt = (finf - f) / tauf
- jinf = tauj * msm1 * exp((V / Vu + 78) * (-0.25)) / (1 + exp((V / Vu + 78) * (-0.2))) * 0.055
- taud = 1 / (msm1 * (exp((V / Vu - 5) * (-0.01)) / (1 + exp((V / Vu - 5) * (-0.072))) * 0.095 + exp((V / Vu + 44) * (-0.017)) / (exp((V / Vu + 44) * 0.05) + 1) * 0.07))
- dinf = taud * msm1 * exp((V / Vu - 5) * (-0.01)) / (1 + exp((V / Vu - 5) * (-0.072))) * 0.095
- tauf = 1 / (msm1 * (exp((V / Vu + 28) * (-0.008)) / (1 + exp((V / Vu + 28) * 0.15)) * 0.012 + exp((V / Vu + 30) * (-0.02)) / (exp((V / Vu + 30) * (-0.2)) + 1) * 0.0065))
- finf = tauf * msm1 * exp((V / Vu + 28) * (-0.008)) / (1 + exp((V / Vu + 28) * 0.15)) * 0.012
- VK = 60 * log10(Ki / Ko) * (-1)
- d(x1)/dt = (x1inf - x1) / taux1
- taux1 = 1 / (msm1 * (exp((V / Vu + 50) * 0.083) / (1 + exp((V / Vu + 50) * 0.057)) * 0.0005 + exp((V / Vu + 20) * (-0.06)) / (exp((V / Vu + 20) * (-0.04)) + 1) * 0.0013))
- x1inf = taux1 * msm1 * exp((V / Vu + 50) * 0.083) / (1 + exp((V / Vu + 50) * 0.057)) * 0.0005
- ix1 = ibx1 * x1
- ibx1 = ixscale * (exp((V - Vrest) / Vu * 0.04) - 1) / exp((V / Vu + 35) * 0.04)
- iK1 = iK1scale * ((exp((V - VK) / Vu * 0.04) - 1) / (exp((V / Vu + 53) * 0.08) + exp((V / Vu + 53) * 0.04)) * 4 + (V / Vu + 23) / (1 - exp((V / Vu + 23) * (-0.04))) * 0.2)
- V = {VV if clamp_flag = 0; otherwise Vclamp}
- d(VV)/dt = {(Iion - Iext * pulsamp) / Cm * (-1) if clamp_flag = 0; otherwise 0 * 1e-06} * 1000
- Iion = iNa + iK1 + ix1 + iCa
- VNa = 60 * log10(Nai / Nao) * (-1)

Parameters
VV mV; gbCa = 0.09 mS/cm^2; Nao = 143 mM; Nai = 12 mM; Caconst = 0.0001 mM*msec^-1*cm^2/mA; iK1scale = 0.00035 mA/cm^2; x1 = 0.0054; pulsamp = 0.05; msm1 = 1 msec^-1; Ko = 5 mM; Ki = 150 mM; Cao = 2 mM
gbNa = 4 mS/cm^2; Cai mM; Cai0 = 0.0002 mM; tauCa = 150 msec; Vclamp mV; Vu = 1 mV; Vrest = -80 mV; ixscale = 0.0008 mA/cm^2; m = 0.0104; clamp_flag = 0; j = 0.976; Iext mA/cm^2
gNaC = 0.003 mS/cm^2; h = 0.989; f = 0.9999; d = 0.003; Cm = 1 uF/cm^2

Initial assignments
- Cai = Cai0
- VV = {Vrest if clamp_flag = 0; otherwise Vclamp}